MNXR147753: 1,2-diacyl-sn-glycerol acylhydrolase

Reaction: 2-Acylglycerol (MNXM734331) + Fatty acid (MNXM739606) = 1,2-Diacyl-sn-glycerol (MNXM738570) + H2O (WATER)
Not balanced or not checked.
EC numbers: 3.1.1.3 (triacylglycerol lipase)

The same reaction in each source database:
- KEGG R02688 (1,2-diacyl-sn-glycerol acylhydrolase): 1,2-Diacyl-sn-glycerol + H2O <=> 2-Acylglycerol + Fatty acid
